TGFBR2
Type: protein
Organism: Homo sapiens
Identifier: P37173
Protein name: TGF-beta receptor type-2

Curated causal relations that act on it:
1. DAXX (Death domain-associated protein 6) up-regulates TGFBR2 by binding.
  Evidence (PMID 11483955; Homo sapiens, B-lymphocyte, lymphoma cell): Tgf-beta-induced apoptosis is mediated by the adapter protein daxx that facilitates jnk activation
2. EIF3I (Eukaryotic translation initiation factor 3 subunit I) up-regulates TGFBR2 by binding.
  Evidence (PMID 9774674; Homo sapiens): Another receptor-associated protein is trip-1, which interacts with and is phosphorylated by tbrii and contains five wd-40 repeats. The association of wd-40 repeat proteins may then allow them to play a role in signaling by the serine/threonine kinase receptors.
3. HSP90AA1 (Heat shock protein HSP 90-alpha) up-regulates TGFBR2 by binding.
  Evidence (PMID 18591668; Homo sapiens): The data in fig. 5 suggest that hsp90 specifically interacts with t?RI And t?RII In vitro and in vivo. Coupled with our data showing that loss of hsp90 function decreases t?R Levels and blocks tgf?-Induced smad2/3 activation and transcription, this result suggests that hsp90 controls tgf? Signaling as an essential component for stabilizing t?Rs.
4. TGFB1 (Transforming growth factor beta-1 proprotein) up-regulates TGFBR2 by binding.
  Evidence (PMID 26194464; Homo sapiens): TGF-b ligands bind to TGF-b type II receptor (TbRII), which transphosphorylates and activates TGF-b type I receptor (TbRI).
5. TGFB1 (Transforming growth factor beta-1 proprotein) up-regulates the activity of TGFBR2 by binding.
  Evidence (PMID 1310899; Chlorocebus aethiops, COS cell): A cdna encoding the tgf-beta type ii receptor protein has been isolated by an expression cloning strategy. The cloned cdna, when transfected into cos cells, leads to overexpression of an approximately 80 kd protein that specifically binds radioiodinated tgf-beta 1. Excess tgf-beta 1 competes for binding of radioiodinated tgf-beta 1 in a dose-dependent manner and is more effective than tgf-beta 2.
6. TGFB2 (Transforming growth factor beta-2 proprotein) up-regulates TGFBR2 by binding.
  Evidence (PMID 11157754; Homo sapiens): We show that tbetarii-b, an alternatively spliced variant of the tgf-beta type ii receptor, is a tgf-beta2 binding receptor, which mediates signalling via the smad pathway in the absence of any tgf-beta type iii receptor
  Evidence (PMID 1310899; Homo sapiens): A cdna encoding the tgf-beta type ii receptor protein has been isolated by an expression cloning strategy. The cloned cdna, when transfected into cos cells, leads to overexpression of an approximately 80 kd protein that specifically binds radioiodinated tgf-beta 1. Excess tgf-beta 1 competes for binding of radioiodinated tgf-beta 1 in a dose-dependent manner and is more effective than tgf-beta 2.
7. TGFB3 (Transforming growth factor beta-3 proprotein) up-regulates TGFBR2 by binding.
  Evidence (PMID 11157754; Homo sapiens): T?RII Is known to bind the isoforms tgf??1 And tgf??3. Binding of these ligands causes recruitment of the type i receptor (t?RI) into a signalling receptor complex followed by activation of t?RI Through transphosphorylation
8. TGFb (protein family: TGFB1, TGFB3, TGFB2) up-regulates the activity of TGFBR2 by binding.
  Evidence (PMID 22703233; Homo sapiens, macrophage): TGFbeta signals are transmitted via a cell surface receptor complex consisting of the TGFbeta type I receptor (TbetaRI) and TGFbeta type II receptor (TbetaRII). To initiate signal transduction, TGFbeta binds to TbetaRII, which in turn recruits TbetaRI, leading to the formation of a tetrameric receptor complex.
  Evidence (PMID 22326956; Homo sapiens): TGF-beta signaling mediates a wide range of biological activities in development and disease. TGF-beta ligands signal through heterodimeric type I and type II receptors (TGF-beta receptor type I [TbetaRI, also known as ALK5 and TGFBR1] and TbetaRII) that are members of the serine/threonine kinase family.
9. SRC (Proto-oncogene tyrosine-protein kinase Src) up-regulates TGFBR2 by phosphorylation at Tyr284 (KIFPYEEyASWKTEK).
  Evidence (PMID 19114990; Homo sapiens): Tbetarii can also be phosphorylated by src, a non-rtk, on y284, which can serve as a docking site for the recruitment of grb2 and shc, thereby bridging tbetarii to mapk activation.
10. TGFBR2 (TGF-beta receptor type-2) up-regulates the activity of TGFBR2 by phosphorylation at Tyr259 (KGRFAEVyKAKLKQN), Tyr336 (AKGNLQEyLTRHVIS), Tyr424 (GQVGTARyMAPEVLE), Ser213 (TRKLMEFsEHCAIIL), Ser409 (LRLDPTLsVDDLANS).
  Evidence (PMID 9169454; in vitro): Tryptic mapping and amino acid sequencing of in vitro autophosphorylated type ii receptor cytoplasmic domain allowed the localization of the sites of tyrosine phosphorylation to positions 259, 336, and 424. Replacement of all three tyrosines with phenylalanines strongly inhibited the kinase activity of the receptor, suggesting that tyrosine autophosphorylation may play an autoregulatory role for the kinase activity of this receptor.
  Evidence (PMID 9155023; Homo sapiens, HEK-293T cell): Here we show that TbetaRII kinase is regulated intricately by autophosphorylation on at least three serine residues. Ser213, in the membrane-proximal segment outside the kinase domain, undergoes intra-molecular autophosphorylation which is essential for the activation of TbetaRII kinase activity, activation of TbetaRI and TGF-beta-induced growth inhibition.
  Evidence (PMID 9155023; Homo sapiens, HEP-3B cell): Ser213, in the membrane-proximal segment outside the kinase domain, undergoes intra-molecular autophosphorylation which is essential for the activation of TbetaRII kinase activity, activation of TbetaRI and TGF-beta-induced growth inhibition. In contrast, phosphorylation of Ser409 and Ser416, located in a segment corresponding to the substrate recognition T-loop region in a three-dimensional structural model of protein kinases, is enhanced by receptor dimerization and can occur via an intermolecular mechanism. Phosphorylation of Ser409 is essential for TbetaRII kinase signaling, while phosphorylation of Ser416 inhibits receptor function.
11. LY-2157299 (chemical) down-regulates TGFBR2 by chemical inhibition.
  Evidence (Other; Homo sapiens; Selleck)
12. TGFBR2 (TGF-beta receptor type-2) down-regulates the activity of TGFBR2 by phosphorylation at Ser416 (SVDDLANsGQVGTAR); regulator modified by phosphorylation:Ser213.
  Evidence (PMID 9155023; Homo sapiens, HEP-3B cell): Ser213, in the membrane-proximal segment outside the kinase domain, undergoes intra-molecular autophosphorylation which is essential for the activation of TbetaRII kinase activity, activation of TbetaRI and TGF-beta-induced growth inhibition. In contrast, phosphorylation of Ser409 and Ser416, located in a segment corresponding to the substrate recognition T-loop region in a three-dimensional structural model of protein kinases, is enhanced by receptor dimerization and can occur via an intermolecular mechanism. Phosphorylation of Ser409 is essential for TbetaRII kinase signaling, while phosphorylation of Ser416 inhibits receptor function.
  Evidence (PMID 9155023; Homo sapiens): Tbetarii kinase is regulated intricately by autophosphorylation on at least three serine residues. Phosphorylation of ser416 inhibits receptor function.
13. SMURF2 (E3 ubiquitin-protein ligase SMURF2) destabilizes TGFBR2 by polyubiquitination.
  Evidence (PMID 11163210; Chlorocebus aethiops, COS-1 cell): Smad7 Recruits Smurf2 to the TGFβ Receptor Complex. Here, we identify Smurf2, a C2-WW-HECT domain ubiquitin ligase and show that Smurf2 associates constitutively with Smad7. Smurf2 is nuclear, but binding to Smad7 induces export and recruitment to the activated TGF beta receptor, where it causes degradation of receptors and Smad7 via proteasomal and lysosomal pathways.
14. hsa-miR-21-5p (microRNA) represses the expression of TGFBR2 by post transcriptional regulation.
  Evidence (PMID 19816956; Homo sapiens, adipose-derived stem cell): Overexpression of miR-21 reduced both protein and mRNA levels of TGFBR2.
15. hsa-miR-23b-3p (microRNA) represses the expression of TGFBR2 by post transcriptional regulation.
  Evidence (PMID 22109528; Homo sapiens, HCT-116 cell): MiR-23b, which is downregulated in human colon cancer samples, potently mediates the multiple steps of metastasis, including tumour growth, invasion and angiogenesis in vivo .   Mutation of the putative miR-23b site(s) in the 3′-UTR of FZD7, MAP3K1 (MEKK1), PAK2, TGFβR2, RRAS2 or uPA resulted in an abrogated responsiveness to miR-23b.
16. KLF14 (Krueppel-like factor 14) represses the expression of TGFBR2 by transcriptional regulation (indirect).
  Evidence (PMID 19088080): Mechanistically, KLF14 represses the TGFbetaRII promoter via a co-repressor complex containing mSin3A and HDAC2.
17. SP6 (Transcription factor Sp6) represses the expression of TGFBR2 by transcriptional regulation (indirect).
  Evidence (PMID 19088080): Mechanistically, KLF14 represses the TGFbetaRII promoter via a co-repressor complex containing mSin3A and HDAC2.
18. SMURF (protein family: SMURF2, SMURF1) down-regulates the activity of TGFBR2 by ubiquitination.
  Evidence (PMID 22298955; Homo sapiens): Smurf1 and smurf2 are e3 ubiquitin ligases known to suppress tgf-beta signaling through degradation of smads and receptors for tgf-beta and bmps.
19. SMURF1 (E3 ubiquitin-protein ligase SMURF1) down-regulates the activity of TGFBR2 by ubiquitination.
  Evidence (PMID 22298955; Homo sapiens): Smurf1 and smurf2 are e3 ubiquitin ligases known to suppress tgf-beta signaling through degradation of smads and receptors for tgf-beta and bmps.
20. SMURF2 (E3 ubiquitin-protein ligase SMURF2) down-regulates the activity of TGFBR2 by ubiquitination.
  Evidence (PMID 22298955; Homo sapiens): Smurf1 and smurf2 are e3 ubiquitin ligases known to suppress tgf-beta signaling through degradation of smads and receptors for tgf-beta and bmps.